# BirA - Desulfuromonadales

Organism: Desulfuromonadales
Source: RegPrecise 3
Regulator type: Transcription factor
Regulation mode: repressor
Genomes: Geobacter uraniumreducens Rf4 (6 genes); Geobacter sulfurreducens PCA (6 genes); Geobacter metallireducens GS-15 (6 genes); Geobacter sp. FRC-32 (6 genes); Pelobacter carbinolicus str. DSM 2380 (7 genes); Pelobacter propionicus DSM 2379 (3 genes); Geobacter lovleyi SZ (5 genes); Geobacter sp. M21 (6 genes)
Most common sites: TCGTCAACC-(14)-GGTTGACAA, TTGTCAACC-(14)-GGTTGACGA, TTGTTAACC-(14)-GGTTGACGA, TTGTCAACC-(14)-AGTTGACAA, TTGTTAACC-(14)-AGTTGACAA, TCGTTAACC-(14)-GGTTGACGA

Regulated gene orthologs, most conserved first:
- bioF (8-amino-7-oxononanoate synthase (EC 2.3.1.47)): 8 of 8 genomes (Gura_3246, GSU2629, Gmet_0842, Geob_2084, Pcar_1665, Ppro_2093, Glov_1662, GM21_3430)
- bioH (Biotin synthesis protein bioH): 8 of 8 genomes (Gura_3245, GSU2628, Gmet_0843, Geob_2085, Pcar_1664, Ppro_2092, Glov_1663, GM21_3429)
- bioC (Biotin synthesis protein bioC): 8 of 8 genomes (Gura_3244, GSU2627, Gmet_0844, Geob_2086, Pcar_1663, Ppro_2091, Glov_1664, GM21_3428)
- bioB (Biotin synthase (EC 2.8.1.6)): 7 of 8 genomes (Gura_2242, GSU1584, Gmet_1582, Geob_3008, Pcar_1458, Glov_2370, GM21_2164)
- bioD (Dethiobiotin synthetase (EC 6.3.3.3)): 7 of 8 genomes (Gura_2243, GSU1583, Gmet_1581, Geob_3009, Pcar_1459, Glov_2369, GM21_2165)
- bioA (Adenosylmethionine-8-amino-7-oxononanoate aminotransferase (EC 2.6.1.62)): 6 of 8 genomes (Gura_2244, GSU1582, Gmet_1580, Geob_3010, Pcar_1460, GM21_2166)
- bioW (Pimeloyl-CoA synthase (EC 6.2.1.14)): 1 of 8 genomes (Pcar_1666)

Biological process: Biotin biosynthesis
Effector: Biotin
Regulator family: BirA
